N-cadherin signaling events
Source: NCI Pathway Interaction Database, through Pathway Commons. Organism: Homo sapiens.
These relations were computed from reaction records, so a cited paper may support only one of the underlying steps.

Network:
- Ca ++ affects CALM1 [PMID 9852580, 15381065, 15628869]; CALM2, CALM3, GAP43 [PMID 9852580]; CAMK2G [PMID 7599959]; CDC42 [PMID 10930450, 12213839, 15536074, 16369480, 17459003]; CDH2, CTNNA1, CTNND1, JUP [PMID 11809840, 14610057]; CTNNB1 [PMID 11809840, 14610057, 24658506]; CTTN [PMID 15024035, 15383621, 16176974]; FER [PMID 9786960, 12377785, 15226396, 16176974]; FGFR1 [PMID 8050374, 9052794, 11238727, 11571292, 17005551, 19162191]; GJA1 [PMID 12640032, 15662031, 17289573]; GRIA2 [PMID 15034585, 15569714, 16515543, 17481398]; GSN [PMID 11228159, 15247242, 17538019]; PIK3CA, PIK3R1 [PMID 14657280, 15872086, 17242406]; PIP5K1C [PMID 7629060, 12925709, 14681219, 17261850, 17538019]; PTPN11 [PMID 19047464]; RAC1 [PMID 10930450, 12213839, 14507966, 14657280, 15536074, 16176974 and 1 more]; RHOA [PMID 9029085, 9182672, 9600933, 10779358, 10980705, 11443056 and 17 more].
- GTP affects CTTN [PMID 15024035, 15383621, 16176974]; MAPK8 [PMID 7600581, 7600582, 7652575, 8805275, 8878481, 8910292 and 43 more]; PIP5K1C [PMID 7629060, 12847086, 12925709, 14681219, 17261850, 17538019]; ROCK1 [PMID 8641286, 9482732, 10364236, 10769020, 11336673, 11779461 and 14 more].
- sphingosine 1-phosphate affects MAPK8 [PMID 7600581, 7600582, 7652575, 8805275, 8910292, 9108083 and 18 more].
- 2-arachidonoylglycerol affects CNR1 [PMID 12578907].
- CALM1 changes the state of CAMK2G [PMID 1309946, 1317063, 1325650, 1374913, 3722161, 7599959 and 48 more].
- Each of CALM2, CALM3 changes the state of CAMK2G [PMID 7599959].
- CDH2 changes the state of CDC42 [PMID 10930450, 12213839, 15536074, 17459003]; FGFR1 [PMID 8050374, 9052794, 11238727, 11571292, 17005551, 19162191]; GJA1 [PMID 12640032, 15662031, 17289573]; GRIA2 [PMID 15034585, 15569714, 16515543, 17481398]; GSN [PMID 11228159, 11466312, 15247242, 17538019]; PIK3CA, PIK3R1 [PMID 14657280]; PIP5K1C [PMID 17538019]; PTPN11 [PMID 19047464]; RAC1 [PMID 10930450, 12213839, 14657280, 15536074, 16176974, 17459003]; RHOA [PMID 9182672, 10980705, 12213839, 17459003, 17646397].
- Each of CTNNA1, CTNNB1, CTNND1 changes the state of CDC42 [PMID 10930450, 12213839, 15536074, 17459003]; CTTN [PMID 15024035, 15383621, 16176974]; FGFR1 [PMID 8050374, 9052794, 11238727, 11571292, 17005551, 19162191]; GJA1 [PMID 12640032, 15662031, 17289573]; GRIA2 [PMID 15034585, 15569714, 16515543, 17481398]; GSN [PMID 11228159, 11466312, 15247242, 17538019]; PIK3CA, PIK3R1 [PMID 14657280, 15872086, 17242406]; PIP5K1C [PMID 7629060, 14681219, 17261850, 17538019]; PTPN11 [PMID 19047464]; RAC1 [PMID 10930450, 12213839, 14657280, 15536074, 16176974, 17459003]; RHOA [PMID 9182672, 10980705, 12213839, 17459003, 17646397].
- Each of DAGLA, DAGLB changes the state of CNR1 [PMID 8050374, 8113807, 12578907].
- Each of DCTN1, MAPRE1 changes the state of GJA1 [PMID 12640032, 15662031, 17289573].
- FER changes the state of PTPN11 [PMID 19047464].
- FGFR1 changes the state of PLCG1 [PMID 1374684, 1381348, 1656221, 2466336, 2833705, 7517665 and 234 more].
- JUP changes the state of CDC42 [PMID 10930450, 12213839, 15536074, 17459003]; FGFR1 [PMID 8050374, 9052794, 11238727, 11571292, 17005551, 19162191]; GJA1 [PMID 12640032, 15662031, 17289573]; GRIA2 [PMID 15034585, 15569714, 16515543, 17481398]; GSN [PMID 11228159, 11466312, 15247242, 17538019]; PIK3CA, PIK3R1 [PMID 14657280, 15872086, 17242406]; PIP5K1C [PMID 17538019]; RAC1 [PMID 10930450, 12213839, 14657280, 15536074, 16176974, 17459003]; RHOA [PMID 9182672, 10980705, 12213839, 17459003, 17646397].
- KIF5B changes the state of CDH2, CTNNA1, CTNNB1, CTNND1, JUP [PMID 11809840, 14610057].
- PIK3CA changes the state of RAC1 [PMID 1374684, 1381348, 1652056, 2466336, 2833705, 7543144 and 277 more].
- PIK3R1 changes the state of RAC1 [PMID 1372019, 1374684, 1381348, 1652056, 2466336, 2833705 and 351 more].
- PIP5K1C changes the state of EXOC1 [PMID 17261850, 17538019, 17761530]; GSN [PMID 11228159, 15247242, 17261850, 17538019].
- RAC1 changes the state of CTTN [PMID 15024035, 15383621, 16176974]; MAPK8 [PMID 7600581, 7600582, 7652575, 8805275, 8878481, 8910292 and 50 more]; PIP5K1C [PMID 7629060, 14681219, 17261850, 17538019].
- RHOA changes the state of ROCK1 [PMID 8641286, 9482732, 10364236, 10769020, 11336673, 11779461 and 14 more].
- ROCK1 changes the state of MYL2 [PMID 8662509, 8702756, 11307824, 14528298, 15882626, 16030252 and 2 more].
- CDC42 controls phosphorylation of MAPK8 [PMID 7600581, 7600582, 7652575, 8805275, 8878481, 8910292 and 43 more].
- Each of CDH2, CTNNA1, CTNNB1, CTNND1, JUP controls phosphorylation of FER [PMID 9786960, 12377785, 15226396, 16176974].
- FER controls phosphorylation of CTTN [PMID 16176974]; PTPN1 [PMID 9786960, 11106648, 12377785, 15226396].
- FGFR1 controls phosphorylation of PLCG1 [PMID 8050374, 8657103, 9052794, 11839772, 12029091, 12601080 and 88 more].
- RAC1 controls phosphorylation of MAPK8 [PMID 7600581, 7600582, 7652575, 8805275, 8878481, 8910292 and 50 more].
- RHOA controls phosphorylation of MAPK8 [PMID 7600581, 7600582, 7652575, 8805275, 8910292, 9108083 and 18 more].
- Each of CDH2, JUP controls transport of FGFR1 [PMID 8050374, 9052794, 11238727, 11571292, 17005551, 19162191]; PIP5K1C [PMID 17538019].
- Each of CTNNA1, CTNNB1, CTNND1 controls transport of CTTN [PMID 15024035, 15383621, 16176974]; FGFR1 [PMID 8050374, 9052794, 11238727, 11571292, 17005551, 19162191]; PIP5K1C [PMID 17538019].
- FER controls transport of CTTN [PMID 16176974].
- KIF5B controls transport of CDH2, CTNNA1, CTNNB1, CTNND1, JUP [PMID 11809840, 14610057].
- RAC1 controls transport of CTTN [PMID 15024035, 15383621, 16176974].
- PIP5K1C catalyses a step that precedes the step catalysed by PIK3CA [PMID 164238, 1374684, 1381348, 1652056, 2174051, 2466336 and 181 more]; PIK3R1 [PMID 164238, 1372019, 1374684, 1381348, 1652056, 2174051 and 183 more]; PLCG1 [PMID 164238, 1333955, 1644792, 1708307, 2167438, 2550068 and 77 more].
- PLCG1 catalyses a step that precedes the step catalysed by DAGLA, DAGLB [PMID 1333955, 1644792, 2550068, 2841328, 7890667, 8050374 and 18 more].
- DAGLA controls production of 2-arachidonoylglycerol [PMID 8050374, 8113807, 10348910, 14610053, 19126434, 20147530].
- DAGLB controls production of 2-arachidonoylglycerol [PMID 8050374, 8113807, 10348910, 14610053, 19126434].
- PLCG1 controls production of 1D-myo-inositol 1,4,5-trisphosphate [PMID 1319997, 1708307, 2558572, 3144974, 7486687, 8050374 and 34 more].
- Each of CDH2, CTNNA1, CTNNB1, CTNND1, JUP controls transport of the chemical Ca ++ [PMID 11228159, 11466312, 15247242].
- Found in complexes with one another: AXIN1, CDH2, CTNNA1, CTNNB1, CTNND1, LRP5 [PMID 10906131, 11157977, 11818547, 14993280, 15908431, 16188939 and 2 more].
- Found in complexes with one another: CDH2, CTNNA1, CTNNB1, CTNND1, FER.
- Found in complexes with one another: CDH2, CTNNA1, CTNND1, JUP.
- Found in complexes with one another: CALM1, GAP43.
- Found in complexes with one another: CALM2, GAP43.
- Found in complexes with one another: CALM3, GAP43.
- Found in complexes with one another: PIK3CA, PIK3R1 [PMID 10372961, 10508235, 11114738, 13678960, 14681455, 15689573 and 7 more].

Genes (37): AXIN1, CALM1, CALM2, CALM3, CAMK2G, CDC42, CDH2, CNR1, CTNNA1, CTNNB1, CTNND1, CTTN, DAGLA, DAGLB, DCTN1, EXOC1, FER, FGFR1, GAP43, GJA1, GRIA2, GSN, JUP, KIF5B, LRP5, MAPK8, MAPRE1, MYL2, PIK3CA, PIK3R1, PIP5K1C, PLCG1, PTPN1, PTPN11, RAC1, RHOA, ROCK1
Small molecules (5): 1D-myo-inositol 1,4,5-trisphosphate; 2-arachidonoylglycerol; Ca ++; GTP; sphingosine 1-phosphate